Pathway figure: Mechanism of Mutant-Selective AKT1 Targeting Therapy and the Therapeutic Effects of Synthetic Compounds on Cancer
Paper: Targeting Mutant Protein Kinase B with Lysine-Selective Salicylaldehyde Inhibitors and Zn2⁺ Chelation: A Novel Therapeutic Strategy. Runpeng Yu, et al. Mol Biomed. 2025 Dec;6(NA). PMC12143995, F1
Candidate Homo sapiens genes, from OCR of the figure and alias matching: PIK3CA, PIK3CB, PIK3CD, PIK3CG, PIK3R3, PIK3R4, PIK3R5, PIK3R6, PIK3R1, PIK3R2, AKT1, WARS1, KRT17, MICE

Caption: Overview of the Mechanism of Mutant-Selective AKT1 Targeting Therapy and the Therapeutic Effects of Synthetic Compounds on Cancer. a Cellular functions of the downstream AKT-mTOR signaling pathway. The AKT-mTOR pathway regulates several key cellular processes, including tumor growth, cell cycle progression, energy metabolism, and translation control. b Chemical structures of Compounds 1–3 and their mechanism of action against AKT1(E17K). Compounds 1–3 are based on the imidazopyridine core of ARQ092 and feature different linker structures. These compounds demonstrate enhanced targeting of the AKT1(E17K) mutant. The unique AKT1(E17K)-salicylaldehyde-Zn2+ complex (the ASZ complex in the article) stabilizes the binding affinity between the compounds and the mutant AKT1. c In vivo evaluation of mutant-selective compounds. Compound 4 effectively inhibits the growth of AKT1(E17K)-mutant tumors in vivo, with minimal side effects on blood glucose and body weight
